Aflatoxin B1 (part 5 of 7)
Homo sapiens, Comparative Toxicogenomics Database, MeSH D016604

- LINC01169, LINC01170, LINC01237, LINC02192, LINC02506, LINGO2, LMF1, LPIN1, LRP1B, LRRC43, LRRC4C, LRRC78P, MACROD1, MAD1L1, MAMLD1, MAPK14, MAPKAP1, MECOM, MEGF6, MIR1268A, MIR3667HG, MIR99AHG, MMP24-AS1-EDEM2, MRTFA, MRTFB, MYO10, MYO7A, NAV2, NBEA, NCAM1, NEK6, NELL2, NFATC1, NOL4L, NTN1, OCA2, OPHN1, OTUD7A, PACRG, PADI6, PAX5, PCBP3, PCOLCE2, PCSK5, PDE2A, PDE4A, PHACTR1, PITPNM3, PKD1L2, PKNOX2, PLCB1, PLD5, PLEKHG4B, PLEKHH2, PNPLA7, POU6F2, PPARGC1B, PPP1R14C, PPP2R2B, PRDM16, PREX2, PRKCE, PRKD1, PRKN, PRKX, PROSER2-AS1, PRR5, PTPRE, PTPRF, PVT1, PXDNL, PYDC2-AS1, PYY, RAB4B, RABGAP1L, RAP1GAP2, RBFOX3, RFX2, RNF32-DT, RNFT2, RNU5F-1, RPS6KA2, RPTOR, RTF1, RXRA, RYR1, SAMD3, SCAI, SCARA5, SCG5, SCUBE1, SDK1, SEC23A, SEMA3G, SEMA4D, SEPTIN9, SGCZ, SHANK2, SIL1, SLC22A23, SLC22A8, SLC23A1, SLC60A1, SLC6A11, SLC6A17, SLC6A19, SLC9A2, SLIT2, SNTG2, SNX29, SOAT2, SORCS2, SOX2-OT, SPATA13, SPI1, SPIDR, SPINT2, STAG2, STARD13, STEAP1B, STX18-AS1, STXBP5-AS1, SYT2, TACC2, TBL1X, TCF7, TCF7L2, TEAD4, TECPR2, TEKT4P2, TESC-AS1, TFE3, THSD7A, TLE6, TNFRSF1B, TNK2, TRAPPC9, TRPC4AP, TSPAN18, TTC23, TTC7B, UBE2O, UHRF1, ULK4, UNC5B, UROC1, USH1C, UST, VAC14, VAV2 (PMID 30157460)
- WDR37, WHRN, WIPF1, WWOX, ZC3H3, ZDHHC14, ZFHX3, ZFR2, ZFYVE28, ZMAT5, ZNF423, ZNF430, ZNF664-RFLNA, ZNF674, ZSWIM5 (PMID 30157460)

Aflatoxin B1 results in increased methylation of exon:
- ABCA1, ABCB8, ABCC8, ABHD16A, ABLIM2, ACLY, ACP3, ADAMTSL4, COQ8A, ADCY5, AGO1, AGO3, AKAP8, ALDH1A3, ALOXE3, ANKK1, ANO4, ANXA6, APCDD1L, ARAP2, ARSI, ASB10, ATP2B3, BIRC3, C10orf71, IL40, CACNA1C, CACNA1F, CACNA1G, CACNA1I, CAVIN3, CCBE1, CCDC22, CCDC42, CCDC85A, CD247, CDH23, CDH3, CDK11B, CDK15, CDR2L, CEL, CFAP74, CFAP77, CHST10, CLSTN2, CNNM3, COG8, COL1A2, COL23A1, COL4A2, COL7A1, CORO6, CPA2, CRACR2A, CROCC, CSDC2, CTRC, CTTN, CYLD, DLG5, DNAH8, DOCK5, DPF2, EDNRA, EFCAB12, EIF2AK1, EIF4E2, ELMO2, ENTPD3, EPB41L1, EPHA1, EPHA10, EPHB1, EPSTI1, FAM241B, FBXO41, FGD6, FLNA, FLNB, FLNC, FOXA1, GALNT12, GCK, GHRL, GNGT2, GP6, H2BC6, HCRTR2, HEATR5B, HEG1, HERC3, HOXC12, HTR2B, HTT, ICE1, INCENP, IPO4, IRF9, ITGA8, ANOS1, KDF1, KIF3C, KLHL29, KMT2A, KRT74, LAMA3, LGI2, LHX9, LRRC66, LRTM2, MAFF, MAGED1, MAN2A2, MAP4K4, MBD1, MCF2L2, MDN1, METTL21C, METTL24, MGMT, MOV10, MYBPHL, MYLK, MYO1G, MYO5C, MYOF, NALF2, NCF2, NDST4, NMT1, NOD2, NOS3, NPAS2, NTRK1, NTSR1, NUTM1, OBSCN, PAX3, PAX7, PBX1, PCDH1, PCDH9, PCDHB15, PCDHB3, PCDHGC3, PES1, PIEZO2, PIK3AP1, PITPNC1 (PMID 30157460)
- PIWIL2, PLBD2, PLCB2, PLCG2, PLXNA3, PNCK, PNMA6E, POLR3A, PRKCQ, PRMT8, PRR16, PRRC2A, PSMB9, PSMD8, PTK2B, PYGM, R3HDML, RAP1GAP2, RASAL3, RASL11A, RBM15, RCAN1, REEP1, RGN, RPH3AL, RPS11, RTTN, SBSN, SCNN1B, SCNN1G, SEC16A, SEMA6C, SGSM2, SH2D3A, SLC12A9, SLC28A1, SLC9A1, SLITRK5, SLX4, SNPH, SPATA16, SPATA7, SPHKAP, SPNS1, SPTBN1, SPTY2D1, SRMS, SSPOP, SSTR2, SYNE4, SZT2, TACC2, TAOK2, TBC1D4, TENM2, TEX13B, TJP3, TNFRSF10A, TOGARAM2, TPCN1, TRAPPC9, TRERF1, TRPM6, TSHZ3, TTF1, TTN, TUFT1, UBAC1, UBAP1L, UBR4, UMODL1, UNC5C, USP36, VPS13C, VRTN, VSTM4, VWCE, WASHC5, WDFY1, WDR62, WDR97, WDTC1, WFDC1, WWC1, XYLT2, ZBED4, ZDHHC8, ZFAND2B, ZFHX4, ZFTA, ZNF274, ZNF521, ZNF831, ZNF862, ZSCAN32 (PMID 30157460)

Aflatoxin B1 results in decreased methylation of exon:
- ABCC3, ACER1, ADAMTS10, ADIPOQ, AGXT, CRYBG2, AKNA, ANKRD65, AP4M1, APBA1, APOB, ARSH, ASB2, ATP13A1, ATP1A2, ATP2A1, ATXN7L2, BCOR, BMP7, BOC, BRINP2, C1orf116, C1QA, C1QC, CAPN8, CARMIL3, CATSPERG, CCDC70, CCN5, CDC42BPG, CDH20, CDH4, CEBPE, CES3, CIMAP1C, CKAP2, COL27A1, COL4A1, COL8A1, CRIM1, CYP1A1, DAG1, DEF6, DNAH1, DNMT3B, DOC2A, EHBP1L1, EIF4G1, EPPK1, ETNK2, FBXO21, FEZ2, FGD5, FLRT2, FLT1, FMN2, FRMPD1, FSTL4, GAA, GGT7, GIMAP8, GPNMB, GRIK5, HNF1A, HOXD10, IGSF9, IL2RB, ITGBL1, KCNMA1, KDM6B, KIF19, KLF11, KRABD3, KSR2, LARGE1, LENG8, LIX1L, LRRC25, LRRC7, MACF1, MAP4K2, MARCHF8, MARCO, MATN1, MAZ, MMP2, MROH5, MUC17, MUC4, MYH6, EEF1AKMT1, NCKAP5, NLRP8, NOS2, NR4A1, NRAP, NYNRIN, OAS2, OC90, ODF2, OSBPL10, PARP12, PHLDB3, PIK3R2, PITPNM1, PKD1L2, PLEKHO1, PLPPR2, PPEF2, PPP1R12B, PTH1R, PXDN, R3HDM2, RAD54L, RAP1GAP, RBM20, RCCD1, RDH16, RIN2, RIN3, RNASEH2A, RNF152, RNF43, ROR2, RP1L1, RPAP1, RSPH1, SEMA4A, SELENOW, SERPINA11, SERPINA12, SHC1, SIRPB1, SLC10A6, SLC5A9, SORBS2, SPTAN1, ST8SIA1, STON2, TBC1D17, TBX21, TEAD4, TEDC2, TMEM79, TMEM86A, TNF, TRIM66, TRIP12, TRPV6, TUBA1B (PMID 30157460)
- TWNK, UAP1L1, URB1, WDR37, ZBTB44, ZER1, ZNF510, ZNF827, ZPLD1, ZXDA (PMID 30157460)

Aflatoxin B1 results in increased methylation of promoter:
- ABR, ACTL6B, ADAM22, ALAS1, ARAP1-AS2, ATP2A1-AS1, ATP6V0A4, B3GNT4, BFSP2-AS1, BTBD16, C10orf71-AS1, CACHD1, CCND3, CDC42, CEACAM20, CHST13, COL18A1-AS2, COLEC11, CYTOR, DAB2IP, DACT3, DAP, DEFB133, DGKK, DKK1, DRAIC, ENC1, ETV4, F10, FADD, SIRAL2, FAM218A, SACK1C, SACK1G, FBLIM1, FBLN2, FCGRT, FOXP1, FTHL17, FTX, GAL3ST3, GFOD1, GJB7, GLI4, GNG11, GPR132, GPR146, GPR173, GPRASP1, GTF2IRD1P1, HDGFL2, HIF3A, HNF1B, IL12RB1, INE2, IPPK, KCNV1, KIFC3, KRTAP10-6, L3MBTL1, LAMA4, LINC00307, LINC00543, LINC00574, LINC01579, LINC01683, LINC01754, LINC02346, LINC02376, LINC02691, LINGO2, LSP1, LUARIS, MIR153-2, MIR1911, MIR4283-1, MIR4326, MIR5189, MIR5572, MIR659, MIR6838, MIR9-2, MMP24-AS1-EDEM2, MRGPRG, MYO5A, NCBP2L, NKX1-2, NKX2-2, NMU, NXN, NXPH2, OR11L1, PCOLCE-AS1, PDLIM3, PGLYRP2, PKNOX1, PPP1R1B, PPY, PRAME-AS, PRDM12, PRND, PROCA1, PTENP1-AS, RABGAP1L, RASA3, RASAL1, RASGRF1, RIN3, RRP7BP, SALL2, SCYL1, SEPTIN7P9, SERPINE2, SLC38A7, SLC4A5, SLC67A1, SNCAIP, SNED1, SNRNP200, SUSD1, SV2C, SYT1, TAPBPL, TBC1D3E, TEX264, TFAP2C, TMC6, TNFRSF13B, TOLLIP, TOX3, TPPP, TRMU, TTYH2, TXNRD2, UBXN6, UROC1, USP46, WASF2, WDR4, WNK4 (PMID 30157460)
- GSTP1 (PMID 15808399)

Aflatoxin B1 results in decreased methylation of promoter:
- ADA2, ADAM12, ADAMTSL2, AMOTL1, ANTXR1, AOC3, ARRDC2, ASB2, ASIC2, ASPDH, ATP6AP1, C3orf18, C6orf47, CAPS2, CCP110, CFDP1, CIROZ, CLCN7, CLEC11A, CLIC1, CMIP, CRABP1, CRIPTO, DIPK2B, DYNLL2, FAM163A, FHOD3, FYB2, GALNT8, GDA, GJB1, GMCL1, GZF1, HBZ, HOXC11, HYAL2, IL1RN, IRF4, KRT8P41, LCN8, LINC00254, LINC01104, LINC01752, LINC01772, LINC02092, LINC02645, LRRC4C, MAGOHB, MAN2B2, MATK, MGAT4D, MIR1185-2, MIR128-2, MIR3194, MIR4475, MIR4686, MIR6515, MIR6825, NDE1, NEGR1, NOVA1, OSR1, OTX2, PGA3, PIWIL1, PODN, PRKCH, PRR15L, PSCA, PSD4, RAB42, RBM4, REX1BD, RPS7P5, S1PR5, SH3BP2, MNMIP1, SLAMF1, SLC26A3, SLC7A4, SLC7A5P2, SMCO2, SP6, SPMAP1, SULF1, TC2N, TESC, TMEM105, TPSG1, TSPAN1, TSPEAR, TTC7A, UMODL1-AS1, WDR38, ZBTB7C, ZNF426-DT, ZNF44, ZNF512B, ZNRF3, ZP3, ZSCAN1 (PMID 30157460)
- E2F7, FREM2, LRP1B (PMID 31555880)
- FZD7, PPP2CA (PMID 32607778)

Aflatoxin B1 results in increased methylation of polyA tail:
- ABCC6, AFDN-DT, ANGPTL8, ANO7, AQP7, ARHGDIG, ARRDC5, ATG4D, B9D1, CLMB, FAM194C, C3orf22, CCAT2, CEBPA-DT, COL26A1, DEFB124, DGKB, EHMT2, ENTREP2, EVL, FAM66B, FBRSL1, FLT4, FOXN1, FOXP3, FZD8, GLIS2, GNA15, GPR157, GPX1, H2AX, HIP1R, IFT172, JAGN1, KIAA1210, KIF25-AS1, KRTAP10-8, LINC00304, LINC01159, LINC01305, LINC01579, LINC01883, LINC01915, LINC02042, LRFN4, LRTM2, LYRM4, MARK2, MBD3, MIR3619, MIR4700, MIR6085, MIR6864, MOB4, MROH6, N4BP1, NAGS, NEAT1, NEK5, NKRF, NME3, NOVA2, NPB, NRP2, PCDHGC3, PLA2G10, PNMA6A, PPL, PRG4, PRICKLE3, PRR30, PVALEF, RAB3A, RASGRP2, RBFOX3, REXO1, RPH3AL, RPS15A, SLC16A8, SLC26A10P, SNORD9, SSBP4, STAU2-AS1, STK32C, TAF4, TALDO1, TBC1D16, TBC1D29P, TBX1, TDRP, TMEM250, TNF, TOR2A, TP53RK, TPSAB1, TRIB1, TTC24, TUB, UNC5CL, ZBTB7C, ZNF141, ZNF155, ZNF428, ZNF610, ZNF700 (PMID 30157460)

Aflatoxin B1 results in decreased methylation of polyA tail:
- ACBD3, ACOX3, ARHGEF37, ATP2B2-IT2, B3GNT7, BARX1-DT, BBOX1, RHEX, CAPN8, CGREF1, CHCHD5, CLUH, CNNM2, COA8, COL6A2, DFFB, DHRS2, DNM2, DPYSL2, ENDOV, ERI3, SACK1G, FCN3, GON7, GPR107, IFITM5, LINC00519, LINC01503, LINC02198, LINC02314, LINC02443, LINC02533, LY6H, LZTS1, MAPK7, MAPK9, MBD1, MCRS1, MIR152, MIR300, MIR616, MIR6771, MIR6887, MYL9, NAA25, NPR2, PACRG-AS1, PEX14, POLN, PPEF1-AS1, PPHLN1, PRSS3, RAD9A, RASA3, RPP25L, SDHAF1, SERPINA11, SERPINA9, SLC38A5, SLC66A1LP, SNORA92, SOD2-OT1, SPMAP1, SPMIP1, TBC1D22A, TBC1D7, TRIM39, TSPAN14, TSPAN15, TUBB4B, TUBGCP3, UBL4A, UGT1A1, ULK1, ZBP1, ZYX (PMID 30157460)

Aflatoxin B1 results in increased methylation of 3' UTR:
- ABLIM2, ANGPTL2, APOL2, ARK2C, ATAD3C, BOK, CACNG4, CADM3, CBX2, CDK15, CDKL5, CDS2, CELF5, CUEDC1, CXCR2, DAGLA, DELE1, DENND1A, EEPD1, EFNB3, ENGASE, EPHB2, FAM76A, FBXL22, FNBP1, GALNT2, GLUL, GPR146, HNRNPUL1, ICMT, INTS3, IQSEC3, LRRC2, LSP1, MEFV, MGAT3, MNT, MPPED2, MYO1D, NAP1L4, NFIC, NMNAT1, OTUD7B, PLCH2, PPP2R2C, PRELP, RASGRF1, RGMA, SEC14L5, SESN2, SHISA7, STRA6, TMEM95, TNFAIP2, WASF2, WEE1, ZMIZ1, ZNF793, ZNF831 (PMID 30157460)

Aflatoxin B1 results in increased expression of protein:
- ARHGDIB, AXL, CDKN1A, CEL, DPYSL4, EMP1, EMP3, IER5, ISG15, KRT80, LAMC2, LGALS7, MR1, PLAU, PROCR (PMID 21527772)
- ATAD2, AURKA, AURKB, BAZ1B, EPHA2, GDF15, INCENP, KIF22, MKI67, RRM2, STOM, TOP2A, TPX2 (PMID 39638853)
- BIRC2, CAT, GPX1, HSPA1A, NFE2L2, SOD2 (PMID 34089297)
- PKD2, PTGS2, TRPC3, TRPC4, TRPC6, TRPV5 (PMID 27818125)
- BECN1, CYBB (PMID 34396909)
- IGF1R, IGF2 (PMID 20036727)
- ABCC2 (PMID 23402939)
- BAX (PMID 22743290)
- CRH (PMID 26026912)
- CYP19A1 (PMID 21296134)
- CYP1B1 (PMID 36442682)
- H2AX (PMID 32106047)
- IDH3A (PMID 24211421)
- PRMT5 (PMID 27242039)
- TP53 (PMID 22100608)

Aflatoxin B1 results in decreased methylation of 3' UTR:
- ADAMTS17, ADAMTS2, ADARB2, ADCY1, AFAP1L1, APBA1, BAG5, BMPR1A, C1orf21, CACNA1I, CD244, CD7, DAB2IP, DLL4, DNAJB2, EHD1, FOXJ1, FRMD8, FUT1, GFRA2, IGHMBP2, KBTBD11, LCN10, LONRF2, LRRC32, MYOD1, NAT16, ASPNAT, NCOA2, NCS1, PAK5, PALD1, PDCD1, POGLUT3, PTGFRN, RAB40C, REEP4, RTN4RL1, SAP130, SLC2A3, SLC6A11, SLIT1, STING1, SUSD2, TBX10, TEX22, TRAFD1, TSPAN9, VPS37C, WNT9B, ZNF710 (PMID 30157460)

Aflatoxin B1 results in increased methylation of 5' UTR:
- AMOT, BCAS1, COL16A1, CSNK1A1L, CT55, EIF4G3, GPX3, KCNAB1, LINGO2, LRRC27, MAOA, PTP4A3, SEMA4C, SLC22A31, ST18 (PMID 30157460)

Aflatoxin B1 results in decreased expression of protein:
- APOB, DDX56, NSA2 (PMID 39638853)
- CCND1, MMP2, MMP9 (PMID 34396909)
- BCL2, CASP3 (PMID 22743290)
- ABCG2 (PMID 23402939)
- CYP3A4 (PMID 18347083)
- TF (PMID 30157460)
- VDR (PMID 25483621)

Aflatoxin B1 affects the methylation of exon:
- ADAMTS17, CACNA1S, FAT2, HMCN2, PHLDB1, SETBP1, SHKBP1, TIMD4, TTBK1 (PMID 30157460)

Aflatoxin B1 results in increased phosphorylation of protein:
- CHEK1, TP53 (PMID 32106047)
- MAPK1, MAPK3 (PMID 27818125)
- BECN1 (PMID 34396909)
- H2AX (PMID 28882572)

Aflatoxin B1 results in decreased methylation of 5' UTR:
- DMTN, KLHL34, PRAME, PRICKLE2, SLC22A6 (PMID 30157460)

Aflatoxin B1 results in increased expression of protein modified form:
- MAPK1, MAPK3, PRKCD (PMID 26026912)
- H2AX (PMID 33164849)
- PARP1 (PMID 22743290)

Aflatoxin B1 results in increased activity of protein:
- CYP1A1, CYP3A4 (PMID 33164849)
- NR1I2 (PMID 21641981)
- TP53 (PMID 20655369)

Aflatoxin B1 results in increased cleavage of protein:
- CASP3, CASP9 (PMID 22743290)
- PARP1 (PMID 34089297)

Aflatoxin B1 results in decreased phosphorylation of protein:
- BAX (PMID 22743290)
- RB1 (PMID 34396909)

Aflatoxin B1 binds to protein:
- GSTA1 (PMID 9826190)
- YY1 (PMID 39368342)

Aflatoxin B1 results in decreased activity of protein:
- UGT1A7, UGT1A8 (PMID 37164184)

Aflatoxin B1 affects the methylation of 3' UTR:
- CRX (PMID 30157460)

Aflatoxin B1 analog results in increased expression of protein:
- H2AX (PMID 31154085)

Aflatoxin B1 affects the methylation of promoter:
- ITIH2 (PMID 30157460)

Aflatoxin B1 results in decreased expression of:
- MIR122 (PMID 26609139)

Aflatoxin B1 results in increased expression of:
- MIR410 (PMID 26609139)

Aflatoxin B1 results in decreased methylation of:
- PALM2AKAP2 (PMID 27153756)

Aflatoxin B1 metabolite affects the activity of protein:
- TP53 (PMID 35435491)

Aflatoxin B1 results in increased mutagenesis of gene:
- TP53 (PMID 12619106)

Interactions in context:
- [Aflatoxin B1 co-treated with finrozole] results in increased expression of ABCB4 mRNA (PMID 23402939)
- [Aflatoxin B1 co-treated with finrozole] results in decreased expression of ABCC2 protein (PMID 23402939)
- [Aflatoxin B1 co-treated with finrozole] results in increased expression of ABCC2 protein (PMID 23402939)
- finrozole inhibits the reaction [Aflatoxin B1 results in increased expression of ABCC2 mRNA] (PMID 23402939)
- [Aflatoxin B1 co-treated with finrozole] results in decreased expression of ABCG2 protein (PMID 23402939)
- [Aflatoxin B1 co-treated with finrozole] results in increased expression of ABCG2 mRNA (PMID 23402939)
- [Aflatoxin B1 co-treated with beta-Naphthoflavone] results in decreased expression of ACTN4 protein (PMID 39638853)
- Aflatoxin B1 results in increased expression of and affects the localization of AHR protein (PMID 36442682)
- AHR protein affects the reaction [Aflatoxin B1 results in increased phosphorylation of H2AX protein] (PMID 28882572)
- AHR protein affects the susceptibility to Aflatoxin B1 (PMID 28882572)
- CYP1A1 protein promotes the reaction [Aflatoxin B1 results in increased expression of AHR mRNA] (PMID 38382706)
- [CYP2A13 protein co-treated with Aflatoxin B1] results in increased phosphorylation of AKT1 protein (PMID 26084420)
- MIR138-1 mRNA alternative form inhibits the reaction [[CYP2A13 protein co-treated with Aflatoxin B1] results in increased phosphorylation of AKT1 protein] (PMID 26084420)
- [Aflatoxin B1 co-treated with beta-Naphthoflavone] results in decreased expression of APOB protein (PMID 39638853)
- Aflatoxin B1 results in increased expression of and affects the localization of ARNT protein (PMID 36442682)
- ARNT protein affects the reaction [Aflatoxin B1 results in increased phosphorylation of H2AX protein] (PMID 28882572)
- ARNT protein affects the susceptibility to Aflatoxin B1 (PMID 28882572)
- [Aflatoxin B1 co-treated with beta-Naphthoflavone] results in increased expression of ATP6V0D1 protein (PMID 39638853)
- [Aflatoxin B1 co-treated with beta-Naphthoflavone] results in increased expression of ATP6V1A protein (PMID 39638853)
- [Aflatoxin B1 co-treated with aflatoxin B2 co-treated with aflatoxin G1 co-treated with aflatoxin G2] results in decreased expression of ATP8 mRNA (PMID 31904472)
- [Plant Extracts co-treated with Aflatoxin B1 co-treated with aflatoxin B2 co-treated with aflatoxin G1 co-treated with aflatoxin G2] results in increased expression of ATP8 mRNA (PMID 31904472)
- [Aflatoxin B1 co-treated with beta-Naphthoflavone] results in increased expression of BAX protein (PMID 39638853)
- Methoxsalen inhibits the reaction [Aflatoxin B1 results in decreased expression of BCL2 protein] (PMID 22743290)
- Nicotine inhibits the reaction [Aflatoxin B1 results in decreased expression of BCL2 protein] (PMID 22743290)
- 2-(2-amino-3-methoxyphenyl)-4H-1-benzopyran-4-one inhibits the reaction [Aflatoxin B1 results in increased phosphorylation of BECN1 protein] (PMID 34396909)
- [Aflatoxin B1 co-treated with beta-Naphthoflavone] results in decreased expression of BMS1 protein (PMID 39638853)
- [Aflatoxin B1 co-treated with beta-Naphthoflavone] results in decreased expression of BOP1 protein (PMID 39638853)
- [Aflatoxin B1 co-treated with beta-Naphthoflavone] results in decreased expression of BRIX1 protein (PMID 39638853)
- TP53 protein affects the reaction [Aflatoxin B1 results in increased expression of BTG2 mRNA] (PMID 22100608)
- [Aflatoxin B1 co-treated with beta-Naphthoflavone] results in decreased expression of BYSL protein (PMID 39638853)
- Aflatoxin B1 promotes the reaction [deoxynivalenol results in increased expression of CASP3 mRNA] (PMID 30668976)
- CYP2A13 protein promotes the reaction [Aflatoxin B1 results in increased cleavage of CASP3 protein] (PMID 22743290)
- gluconic acid promotes the reaction [Zinc Sulfate inhibits the reaction [Aflatoxin B1 results in increased expression of CASP3 mRNA]] (PMID 27017951)
- Methoxsalen inhibits the reaction [Aflatoxin B1 results in increased cleavage of CASP3 protein] (PMID 22743290)
- Nicotine inhibits the reaction [Aflatoxin B1 results in increased cleavage of CASP3 protein] (PMID 22743290)
- [Zearalenone co-treated with Aflatoxin B1] promotes the reaction [deoxynivalenol results in increased expression of CASP3 mRNA] (PMID 30668976)
- Zinc Sulfate inhibits the reaction [Aflatoxin B1 results in increased expression of CASP3 mRNA] (PMID 27017951)
- [Aflatoxin B1 co-treated with deoxynivalenol] promotes the reaction [Zearalenone results in increased expression of CASP8 mRNA] (PMID 30668976)
- [Aflatoxin B1 co-treated with deoxynivalenol] results in increased expression of CASP8 mRNA (PMID 30668976)
- [gluconic acid co-treated with Zinc Sulfate] inhibits the reaction [Aflatoxin B1 results in increased expression of CASP8 mRNA] (PMID 27017951)
- [Zearalenone co-treated with Aflatoxin B1] promotes the reaction [deoxynivalenol results in increased expression of CASP8 mRNA] (PMID 30668976)
- [Zearalenone co-treated with deoxynivalenol] promotes the reaction [Aflatoxin B1 results in increased expression of CASP8 mRNA] (PMID 30668976)
- Zearalenone promotes the reaction [[Aflatoxin B1 co-treated with deoxynivalenol] results in increased expression of CASP8 mRNA] (PMID 30668976)
- Zinc Sulfate inhibits the reaction [Aflatoxin B1 results in increased expression of CASP8 mRNA] (PMID 27017951)
- Zearalenone promotes the reaction [[Aflatoxin B1 co-treated with deoxynivalenol] results in increased expression of CASP9 mRNA] (PMID 30668976)
- [Aflatoxin B1 co-treated with beta-Naphthoflavone] results in decreased expression of CCDC137 protein (PMID 39638853)
- [Zearalenone co-treated with Aflatoxin B1] results in increased expression of CCNE1 mRNA (PMID 28965971)
- [CYP1A1 protein results in increased susceptibility to Aflatoxin B1] which results in increased expression of CENPB protein (PMID 38382706)
- [Aflatoxin B1 co-treated with aflatoxin B2 co-treated with aflatoxin G1 co-treated with aflatoxin G2] results in decreased expression of COX1 mRNA (PMID 31904472)
- [Plant Extracts co-treated with Aflatoxin B1 co-treated with aflatoxin B2 co-treated with aflatoxin G1 co-treated with aflatoxin G2] results in decreased expression of COX1 mRNA (PMID 31904472)
- [Plant Extracts co-treated with Aflatoxin B1 co-treated with aflatoxin B2 co-treated with aflatoxin G1 co-treated with aflatoxin G2] results in increased expression of COX3 mRNA (PMID 31904472)
- 2-(2-amino-3-methoxyphenyl)-4H-1-benzopyran-4-one inhibits the reaction [Aflatoxin B1 results in increased expression of CRH mRNA] (PMID 26026912)
- bisindolylmaleimide I inhibits the reaction [Aflatoxin B1 results in increased expression of CRH mRNA] (PMID 26026912)
- [Aflatoxin B1 co-treated with beta-Naphthoflavone] results in increased expression of CSDE1 protein (PMID 39638853)
- Decitabine inhibits the reaction [Aflatoxin B1 results in decreased expression of CXCR4 mRNA] (PMID 28458013)
- diphenyleneiodonium inhibits the reaction [Aflatoxin B1 results in increased expression of CYBB protein] (PMID 34396909)
- alpha-naphthoflavone inhibits the reaction [Aflatoxin B1 results in increased expression of CYP19A1 mRNA] (PMID 21296134)
- CYP19A1 protein results in increased metabolism of Aflatoxin B1 (PMID 21296134)
- [CYP19A1 protein results in increased metabolism of Aflatoxin B1] which results in increased chemical synthesis of aflatoxicol (PMID 21296134)
- Estriol inhibits the reaction [Aflatoxin B1 results in increased expression of CYP19A1 mRNA] (PMID 21296134)
- finrozole inhibits the reaction [Aflatoxin B1 results in increased expression of CYP19A1 mRNA] (PMID 21296134, 23402939)
- [finrozole inhibits the reaction [Aflatoxin B1 results in increased expression of CYP19A1 mRNA]] which results in decreased chemical synthesis of aflatoxicol (PMID 21296134)
- Tamoxifen inhibits the reaction [Aflatoxin B1 results in increased expression of CYP19A1 mRNA] (PMID 21296134)
- [Tamoxifen inhibits the reaction [Aflatoxin B1 results in increased expression of CYP19A1 mRNA]] which results in decreased chemical synthesis of aflatoxicol (PMID 21296134)
- [CYP1A1 protein co-treated with Aflatoxin B1 co-treated with Benzo(a)pyrene] results in increased expression of H2AX protein (PMID 38382706)
- [CYP1A1 protein co-treated with Aflatoxin B1 co-treated with Benzo(a)pyrene] results in increased expression of RAD51 protein (PMID 38382706)
- [CYP1A1 protein co-treated with Aflatoxin B1] results in decreased expression of CYP1B1 mRNA (PMID 38382706)
- CYP1A1 protein promotes the reaction [Aflatoxin B1 binds to Deoxyguanosine] (PMID 21907773)
- CYP1A1 protein promotes the reaction [Aflatoxin B1 results in increased expression of NR1I2 mRNA] (PMID 38382706)
- CYP1A1 protein results in increased metabolism of Aflatoxin B1 (PMID 38382706)
- [CYP1A1 protein results in increased metabolism of Aflatoxin B1] which results in increased abundance of Aflatoxin M1 (PMID 38382706)
- CYP1A1 protein results in increased susceptibility to Aflatoxin B1 (PMID 38382706)
- [CYP1A1 protein results in increased susceptibility to Aflatoxin B1] which results in increased abundance of aflatoxin B1-DNA adduct (PMID 38382706)
- [CYP1A1 protein results in increased susceptibility to Aflatoxin B1] which results in increased expression of CYP1A2 mRNA (PMID 38382706)
- [CYP1A1 protein results in increased susceptibility to Aflatoxin B1] which results in increased expression of H2AX protein (PMID 38382706)
- [CYP1A1 protein results in increased susceptibility to Aflatoxin B1] which results in increased expression of RAD51 mRNA (PMID 38382706)
- [CYP1A1 protein results in increased susceptibility to Aflatoxin B1] which results in increased expression of RAD51 protein (PMID 38382706)
- finrozole inhibits the reaction [Aflatoxin B1 results in increased expression of CYP1A1 mRNA] (PMID 23402939)
- [CYP1A2 protein co-treated with CYP2C9 protein co-treated with CYP3A4 protein co-treated with CYP2D6 protein co-treated with CYP2C19 protein] affects the susceptibility to Aflatoxin B1 (PMID 23397584)
- CYP1A2 protein promotes the reaction [Aflatoxin B1 binds to Deoxyguanosine] (PMID 21907773)
- CYP1A2 protein results in increased activity of Aflatoxin B1 (PMID 15988000)
- CYP1A2 protein results in increased metabolism of Aflatoxin B1 (PMID 22743290, 36442682)
- [CYP1A2 protein results in increased metabolism of Aflatoxin B1] which results in increased abundance of Aflatoxin M1 (PMID 36442682)
- [CYP1A2 protein results in increased metabolism of Aflatoxin B1] which results in increased chemical synthesis of aflatoxin B1-2,3-oxide (PMID 20707407)
- [CYP1A2 protein results in increased metabolism of Aflatoxin B1] which results in increased chemical synthesis of Aflatoxin M1 (PMID 20707407)
- CYP1A2 protein results in increased metabolism of and results in increased activity of Aflatoxin B1 (PMID 20707407)
- CYP1A2 protein results in increased susceptibility to Aflatoxin B1 (PMID 11189750, 27913846, 31706005)
- 2,4,3',5'-tetramethoxystilbene inhibits the reaction [Aflatoxin B1 results in increased expression of CYP1B1 protein] (PMID 36442682)
- CYP1B1 protein promotes the reaction [Aflatoxin B1 binds to Deoxyguanosine] (PMID 21907773)
- CYP1B1 protein results in increased metabolism of Aflatoxin B1 (PMID 36442682)
- [CYP1B1 protein results in increased metabolism of Aflatoxin B1] which results in increased abundance of Aflatoxin M1 (PMID 36442682)
- CYP1B1 protein results in increased susceptibility to Aflatoxin B1 (PMID 36442682)
- [CYP2A13 protein co-treated with Aflatoxin B1] results in decreased expression of MIR1271 mRNA (PMID 26084420)
- [CYP2A13 protein co-treated with Aflatoxin B1] results in decreased expression of MIR138-1 mRNA alternative form (PMID 26084420)
- [CYP2A13 protein co-treated with Aflatoxin B1] results in decreased expression of MIR200B mRNA (PMID 26084420)
- [CYP2A13 protein co-treated with Aflatoxin B1] results in decreased expression of MIR296 mRNA alternative form (PMID 26084420)
- [CYP2A13 protein co-treated with Aflatoxin B1] results in decreased expression of MIR708 mRNA (PMID 26084420)
- [CYP2A13 protein co-treated with Aflatoxin B1] results in increased expression of MIR181A2 mRNA (PMID 26084420)
- [CYP2A13 protein co-treated with Aflatoxin B1] results in increased expression of MIR183 mRNA (PMID 26084420)
- [CYP2A13 protein co-treated with Aflatoxin B1] results in increased expression of MIR335 mRNA (PMID 26084420)
- [CYP2A13 protein co-treated with Aflatoxin B1] results in increased expression of MIR370 mRNA (PMID 26084420)
- [CYP2A13 protein co-treated with Aflatoxin B1] results in increased expression of MIR382 mRNA (PMID 26084420)
- [CYP2A13 protein co-treated with Aflatoxin B1] results in increased expression of MIR421 mRNA (PMID 26084420)
- [CYP2A13 protein co-treated with Aflatoxin B1] results in increased expression of MIR425 mRNA (PMID 26084420)
- [CYP2A13 protein co-treated with Aflatoxin B1] results in increased expression of MIR432 mRNA (PMID 26084420)
- [CYP2A13 protein co-treated with Aflatoxin B1] results in increased expression of MIR494 mRNA (PMID 26084420)
- [CYP2A13 protein co-treated with Aflatoxin B1] results in increased phosphorylation of GSK3B protein (PMID 26084420)
- [CYP2A13 protein co-treated with Aflatoxin B1] results in increased phosphorylation of PDPK1 protein (PMID 26084420)
- CYP2A13 protein promotes the reaction [Aflatoxin B1 results in increased expression of PARP1 protein modified form] (PMID 22743290)
- CYP2A13 protein results in increased metabolism of Aflatoxin B1 (PMID 22743290, 26084420)
- CYP2A13 protein results in increased metabolism of and results in increased activity of Aflatoxin B1 (PMID 16917071)
- CYP2A13 protein results in increased susceptibility to Aflatoxin B1 (PMID 22743290, 26084420)
- Methoxsalen inhibits the reaction [CYP2A13 protein results in increased susceptibility to Aflatoxin B1] (PMID 22743290)
- MIR138-1 mRNA alternative form inhibits the reaction [[CYP2A13 protein co-treated with Aflatoxin B1] results in increased phosphorylation of GSK3B protein] (PMID 26084420)
